EC 3.4.11.6: aminopeptidase B (BRENDA) (part 6 of 6)
Reaction: release of N-terminal Arg and Lys from oligopeptides when P1' is not Pro. Also acts on arylamides of Arg and Lys

Temperature range:
- 15-45 °C (15°C: about 30% of maximal activity, 25°C: about 75% of maximal activity, 45°C: about 70% of maximal activity); Latilactobacillus sakei [Sanz 2002]
- 20-37 °C (higher activity at 20°C); Oncorhynchus mykiss [Agirregoitia 2005]
- 20-37 °C (higher activity at 37°C); Rattus norvegicus, Sparus aurata [Agirregoitia 2005]
- 35-80 °C; Ustilago maydis [Mercado-Flores 2004]

pI:
- 4.7 (chromatofocusing); Toxoplasma gondii [Berthonneau 2000]
- 4.9; Rattus norvegicus [Cadel 2004]
- 4.9 (experimental); Rattus norvegicus [Foulon 2004]
- 5.1 (isoelectric focusing); Ustilago maydis [Mercado-Flores 2004]
- 5.3 (calculated from amino acid sequence); Bos taurus [Hwang 2007]
- 5.6-5.9 (isoelectric focusing); Streptococcus gordonii [Goldstein 2002]
- 5.83 (theoretical); Rattus norvegicus [Foulon 2004]
- 7.5 (band I, isoelectric fosusing); Capnocytophaga granulosa [Ohishi 2005]
- 8.8 (band II, isoelectric fosusing); Capnocytophaga granulosa [Ohishi 2005]

pH stability:
- 6-9; Capra aegagrus [Bogra 2009b]
- 6-9 (free enzyme); Capra aegagrus [Bogra 2009a]
- 6-9.5 (immobilized enzyme); Capra aegagrus [Bogra 2009a]
- 6.6-7 (stable); Capnocytophaga granulosa [Ohishi 2005]
- 7-9 (purified enzyme, 4°C, 12 h, stable); Ustilago maydis [Mercado-Flores 2004]

Thermal stability:
- stabilized against heat in the presence of Mn2+ or Co2+; Escherichia coli [Suzuki 2001]
- -20 °C (inactivation); Sus scrofa [Kawata 1980a]
- 20 °C (30 min, completely stable); Toxoplasma gondii [Berthonneau 2000]
- 25 °C (best stability); Sus scrofa [Kawata 1980a]
- 25 °C (unstable after 24 h); Streptococcus gordonii [Goldstein 2002]
- 30 °C (half-life is 67 min); Colwellia psychrerythraea [Huston 2004]
- 37 °C (pH 5.1-5.5, several hours); Rattus norvegicus [Hopsu 1966a]
- 37 °C (unstable after 24 h); Streptococcus gordonii [Goldstein 2002]
- 4 °C (24 h, minimally affected); Streptococcus gordonii [Goldstein 2002]
- 40 °C (30 min, 95% activity remaining); Toxoplasma gondii [Berthonneau 2000]
- 40 °C (half-life is 38 min); Colwellia psychrerythraea [Huston 2004]
- 40 °C (inactivation above); Rattus norvegicus [Maekinen 1971]
- 45 °C (half-life is 10 min); Colwellia psychrerythraea [Huston 2004]
- 47 °C (pH 6.5-8.1, 30 min); Rattus norvegicus [Hopsu 1966a]
- 50 °C (10 min, complete loss of activity); Capnocytophaga granulosa [Ohishi 2005]
- 50 °C (half-life is 5 min); Colwellia psychrerythraea [Huston 2004]
- 50 °C (inactivation); Sus scrofa [Kawata 1980a]
- 50-88 °C (1 h, loss of activity); Ustilago maydis [Mercado-Flores 2004]
- 51 °C (fast inactivation with 0.2 M added Cl-, slow inactivation without added Cl-); Homo sapiens [Soederling 1982]
- 52 °C (pH 7.0, slow inactivation); Rattus norvegicus [Hopsu 1966a]
- 55 °C (30 min, 50% activity remaining); Toxoplasma gondii [Berthonneau 2000]
- 55 °C (EDTA-dialyzed enzyme is completely inactivated within 2 min. The enzyme of which the divalent cation has has been replaced with Mn2+ or Co2+ is quite stable up to 10 min. The Mn2+-dialyzed sample gradually loses its activity, only 75% of its original levels remains after 10 min); Escherichia coli [Suzuki 2001]
- 60 °C (30 min, residual activity remaining); Toxoplasma gondii [Berthonneau 2000]
- 60 °C (complete inactivation); Rattus norvegicus [Hopsu 1966b]
- 60 °C (immobilized enzyme with 55% remaining enzyme activity at 60°C, free enzyme with 45% remaining activity at 60°C); Capra aegagrus [Bogra 2009a]
- 80 °C (20 min, purified recombinant enzyme, stable); Bacillus subtilis [Fundoiano-Hershcovitz 2005]

Stability:
- freezing inactivates; Rattus norvegicus [Hopsu 1966a]

Storage:
- -20°C or 4°C, 10 d, 100% activity, 30 d 25% acitvity; Bos taurus [Blahovec 1985]
- -20°C, 40% v/v glycerol, 3-6 months, 80-90% activity; Sus scrofa [Kawata 1980a]
- -20°C, complete inactivation after 2 months; Streptococcus gordonii [Goldstein 2002]
- 0-4°C, citric acid-phosphate buffer or Tris-HCl buffer, 30 days, increase of activity; Rattus norvegicus [Hopsu 1966a]
- 4°C, 0.01 M beta,beta-dimethylglutarate buffer, pH 7.2, 0.1 mM DTT; Homo sapiens, Rattus norvegicus [Soederling 1983a]
- 4°C, pH 6.0, 3.5% (NH4)2SO4, aggregation of monomers to polymer during storage, decomposition to monomer by substrate; Rattus norvegicus [Maekinen 1972]
- 6°C, 6 d; Homo sapiens [Mantle 1984]

Oxidation stability:
- methylene blue plus light causes photooxidation; Rattus norvegicus [Maekinen 1967a]

Organic solvents:
- DMSO (immobilized enzyme stable at higher concentrations compared to free enzyme); Capra aegagrus [Bogra 2009a]
- Ethanol (15%, immobilized enzyme still 58% remaining activity, free enzyme inactivated); Capra aegagrus [Bogra 2009a]
- urea (at 1.5 M urea only 10% remaining enzyme acitvity, at 2.0 M urea complete loss of enzyme activity); Capra aegagrus [Bogra 2009b]

Crystal structure:
- crystallized using the hanging-drop vapour diffusion method. X-ray diffraction data to 2.3 A resolution are collected using an orthorhombic crystal form belonging to space group P2(1)2(1)2(1), with unit-cell parameters a = 76.55, b = 130.86, c = 170.87 A; Pseudoxanthomonas mexicana [Sakamoto 2014]
- enzyme in complex with inhibitors SAHA or M344, X-ray diffraction structure determination and analysis; Homo sapiens [Lu 2017]

Cloning:
- DNA and amino acid sequence determination and analysis, phylogenetic analysis; Colwellia psychrerythraea [Huston 2004]
- DNA and amino acid sequence determination and analysis, the gene encoding the enzyme is localized on chromosome 1, genetic organization and structure, overview; Mus musculus [Cadel 2004]
- expressed in baculovirus infected SF9 insect cells; Rattus norvegicus [Cadel 2019]
- expressed in Escherichia coli; Rattus norvegicus, Bos taurus, Pseudoxanthomonas mexicana [Pham 2007, Hwang 2007, Hwang 2008, Sakamoto 2014]
- expressed in Escherichia coli as a His-tagged fusion protein; Rattus norvegicus [Cadel 2015]
- expressed in Escherichia coli BL21 cells; Rattus norvegicus [Fukasawa 2006]
- expressed in Escherichia coli JM109 cells; Homo sapiens [Ohnishi 2015]
- expressed in Escherichia coli strain BL21; Rattus norvegicus [Hirose 2006]
- expression in Escherichia coli; Rattus norvegicus [Fukasawa 1996]
- expression in HeLa S3 cells; Homo sapiens [Tanioka 2003]
- gene rnpep, DNA and amino acid sequence determination and analysis, localization on chromosome 1q32 in a high transcript density region, genetic organization and structure, overview; Homo sapiens [Cadel 2004]
- gene ywad, overexpression in Escherichia coli; Bacillus subtilis [Fundoiano-Hershcovitz 2005]
- into the pGEX-4T-3 vector for expression in Escherichia coli BL21 cells; Rattus norvegicus [Hirose 2006]
- testis enzyme, DNA and amino acid sequence determination and analysis, genetic organization and structure, overview, expression in Escherichia coli; Rattus norvegicus [Cadel 2004]

Purification:
- 2 forms; Homo sapiens, Streptococcus mitis [Mantle 1984, Hiraoka 1983]
- 279.5fold after heat inactivation, ammonium sulfate fractionation and column chromatographies; Capra aegagrus [Bogra 2009a, Bogra 2009b]
- 80.9fold to homogeneity by gel filtration, anion exchange chromatography, and again gel filtration; Toxoplasma gondii [Berthonneau 2000]
- DEAE Toyopearl column chromatography and TALON column chromatography; Homo sapiens [Ohnishi 2015]
- expressed in Escherichia coli; Rattus norvegicus [Fukasawa 1996]
- glutathione-Sepharose 4B column chromatography and Q-Sepharose column chromatography; Rattus norvegicus [Hirose 2006]
- glutathione-Sepharose 4B column chromatography and Sephadex G-150 gel filtration; Rattus norvegicus [Fukasawa 2006]
- His-Trap column chromatography and Superdex S200 gel filtration; Rattus norvegicus [Cadel 2019]
- native enzyme 159000fold by ammonium sulfate fractionation, ultrafiltration, cation exchange chromatography and gel filtration; Capnocytophaga granulosa [Ohishi 2005]
- native enzyme 460fold to homogeneity by ion exchange and hydroxy apatite chromatography, and ion exchange chromatography; Colwellia psychrerythraea [Huston 2004]
- native enzyme 69.3fold by ammonium sulfate fractionation, anion exchange and hydrophobic interaction chromatography, and gel filtration to homogeneity; Ustilago maydis [Mercado-Flores 2004]
- native enzyme from testis; Rattus norvegicus [Cadel 2004]
- Ni-NTA column chromatography; Rattus norvegicus [Hwang 2008]
- Ni-NTA column chromatography and DEAE Trisacryl Plus M column chromatography; Rattus norvegicus [Pham 2007]
- partially, preparation of spores and subcellular fractionation; Vittaforma corneae [Millership 2002]
- partially, subcellular fractionation; Rattus norvegicus [Gasparello-Clemente 2003]
- recombinant enzyme 5fold from Escherichia coli by ion exchange chromatography; Bacillus subtilis [Fundoiano-Hershcovitz 2005]
- Toyopearl DEAE-650 column chromatography, Mono Q column chromatography, and DEAE-650 column chromatography; Rattus norvegicus [Hui 2006]
- using a glutathione-Sepharose 4B column, cleaving of the fusion-enzyme by thrombin, using a benzamidine-Sepharose and a Q-Sepharose column; Rattus norvegicus [Hirose 2006]

Application:
- drug development (Drug repurposing of histone deacetylase inhibitors that alleviate neutrophilic inflammation in acute lung injury and idiopathic pulmonary fibrosis via inhibiting leukotriene A4 hydrolase and blocking LTB4 biosynthesis); Homo sapiens [Lu 2017]

Names used:
- see also EC 3.3.2.6; Homo sapiens [Lu 2017]
- see for EC 3.3.2.6; Homo sapiens [Zhang 2017]
- the enzyme belongs to the M1 peptidase family; Colwellia psychrerythraea, Mus musculus, Homo sapiens, Rattus norvegicus, Bos taurus [Huston 2004, Foulon 2004, Cadel 2004]
- the enzyme belongs to the M1 peptidase family, and is distinct from the leukotriene A4 hydrolase, bleomycin hydrolase, and puromycin-sensitive aminopeptidase; Rattus norvegicus [Foulon 2004]
- AAP; Debaryomyces hansenii [Bolumar 2006]
- ACE2; Mus musculus, Homo sapiens [Ye 2012]
- Aminopeptidase; Homo sapiens [Lu 2017]
- aminopeptidase B; Rattus norvegicus, Capra aegagrus, Homo sapiens [Hirose 2006, Hui 2006, Hwang 2008, Bogra 2009a, Bogra 2009b, Ogawa 2014, Cadel 2015]
- aminopeptidase-B; Rattus norvegicus [Hirose 2006]
- Ap-B; Rattus norvegicus, Mus musculus, Homo sapiens, Bos taurus [Petrov 2004, Piesse 2004, Foulon 2004, Cadel 2004, Hirose 2006, Pham 2007, Hwang 2007, Hwang 2008, Cadel 2015, Cadel 2019]
- APB; Rattus norvegicus, Homo sapiens [Gasparello-Clemente 2003, Fukasawa 2006, Hui 2006, Ogawa 2014, Ohnishi 2015]
- Arg-AP; Rattus norvegicus [Petrov 2004]
- Arg/Lys aminopeptidase; Rattus norvegicus, Bos taurus [Hwang 2007]
- ArgAP; Rattus norvegicus [Banegas 2006]
- arginine aminopeptidase; Acartia clausii, Centropages typicus, Corycaeus anglicus, Paracalanus parvus, Temora longicornis, Rattus norvegicus [Knotz 2006, Banegas 2006]
- arginine-aminopeptidase; Rattus norvegicus [Petrov 2004]
- arginyl aminopeptidase; Rattus norvegicus, Mus musculus, Homo sapiens, Bos taurus, Debaryomyces hansenii [Foulon 2004, Cadel 2004, Bolumar 2006]
- arginyl peptidase; Pseudomonas aeruginosa [Bellemare 2008]
- arylamidase; Rattus norvegicus [Foulon 2004, Cadel 2004]
- BSAP; Bacillus subtilis [Fundoiano-Hershcovitz 2005]
- chloride-dependent-basic aminopeptidase; Rattus norvegicus [Gasparello-Clemente 2003]
- Cl--activated arinine aminopeptidase; Rattus norvegicus [Foulon 2004, Cadel 2004]
- Co(II)-Ap-B (metal-substituted derivative of Ap-B); Rattus norvegicus [Hirose 2006]
- ColAP; Colwellia psychrerythraea [Huston 2004]
- cold-active aminopeptidase; Colwellia psychrerythraea [Huston 2004]
- Cu(II)-Ap-B (metal-substituted derivative of Ap-B); Rattus norvegicus [Hirose 2006]
- cytosol aminopeptidase IV; Rattus norvegicus [Foulon 2004, Cadel 2004]
- DAP BII; Pseudoxanthomonas mexicana [Sakamoto 2014]
- dipeptidyl aminopeptidase BII; Pseudoxanthomonas mexicana [Sakamoto 2014]
- double-zinc aminopeptidase; Bacillus subtilis [Fundoiano-Hershcovitz 2005]
- KAP; Rattus norvegicus [Hui 2006]
- L-RAP; Homo sapiens [Tanioka 2003]
- LAPase; Colwellia psychrerythraea [Huston 2004]
- leukocyte-derived arginine aminopeptidase; Homo sapiens [Tanioka 2003, Pinyol 2007, Qu 2007]
- LRAP; Homo sapiens [Pinyol 2007, Qu 2007]
- lysine-specific aminopeptidase; Rattus norvegicus [Hui 2006]
- minopeptidase; Homo sapiens [Zhang 2017]
- protease IV; Pseudomonas aeruginosa [Bellemare 2008]
- pumAPE; Ustilago maydis [Mercado-Flores 2004]
- RAP; Streptococcus gordonii [Goldstein 2002]

References:
[Blahovec 1985] Blahovec, J.; Bartik, M.; Kasafirek, E. Isolation and partial characterization of bovine liver aminopeptidase B (1985), Collect. Czech. Chem. Commun., 50, 1249-1257.
[Mantle 1984] Mantle, D.; Lauffart, B.; Pennington, R.J.T. Purification and partial characterization of arginine aminopeptidases from human skeletal muscle (1984), Biochem. Soc. Trans., 12, 826-827.
[Hiraoka 1983] Hiraoka, B.Y.; Fukasawa, K.; Harada, M. Purification and characterization of two novel arginine aminopeptidases from Streptococcus mitis ATCC 9811 (1983), J. Biochem., 94, 1201-1208.
[Soederling 1983a] Soederling, E.; Mäkinen, K.K. Modification of the Cl- -activated arginine aminopeptidases from rat liver and human erythrocytes: a comparative study (1983), Arch. Biochem. Biophys., 220, 11-21.
[Soederling 1982] Soederling, E. Effect of Cl- on the function of the Cl- -activated arginine aminopeptidase purified from human erythrocytes (1982), Arch. Biochem. Biophys., 216, 105-115.
[Kawata 1980a] Kawata, S.; Takayama, S.; Ninimiya, K.; Makisumi, S. Purification and some properties of porcine liver aminopeptidase B (1980), J. Biochem., 88, 1025-1032.
[Maekinen 1972] Maekinen, K.K. Evidence for the aggregation of aminopeptidase B during storage and breakdown of the aggregate by substrate and serum albumin (1972), Biochim. Biophys. Acta, 271, 413-418.
[Maekinen 1971] Maekinen, K.K.; Maekinen, P.L. Evidence on erythrocyte aminopeptidase B (1971), Int. J. Pept. Protein Res., 111, 41-47.
[Maekinen 1967a] Maekinen, K.K.; Hopsu-Havu, V.K. The active centre of aminopeptidase B. I. The effects of various chemical reagents (1967), Enzymologia, 32, 333-346.
[Hopsu 1966a] Hopsu, V.K.; Maekinen, K.K.; Glenner, G.G. Purification of a mammalian peptidase selective for N-terminal arginine and lysine residues: aminopeptidase B (1966), Arch. Biochem. Biophys., 114, 557-566.
[Hopsu 1966b] Hopsu, V.K.; Maekinen, K.K.; Glenner, G.G. Characterization of aminopeptidase B: substrate specificity and affector studies (1966), Arch. Biochem. Biophys., 114, 567-575.
[Fukasawa 1996] Fukasawa, K.M.; Fukasawa, K.; Kanai, M.; Fujii, S.; Harada, M. Molecular cloning and expression of rat liver aminopeptidase B (1996), J. Biol. Chem., 271, 30731-30735.
[Sanz 2002] Sanz, Y.; Toldra, F. Purification and characterization of an arginine aminopeptidase from Lactobacillus sakei (2002), Appl. Environ. Microbiol., 68, 1980-1987.
[Suzuki 2001] Suzuki, H.; Kamatani, S.; Kumagai, H. Purification and characterization of aminopeptidase B from Escherichia coli K-12 (2001), Biosci. Biotechnol. Biochem., 65, 1549-1558.
[Goldstein 2002] Goldstein, J.M.; Nelson, D.; Kordula, T.; Mayo, J.A.; Travis, J. Extracellular arginine aminopeptidase from Streptococcus gordonii FSS2 (2002), Infect. Immun., 70, 836-843.
[Tanioka 2003] Tanioka, T.; Hattori, A.; Masuda, S.; Nomura, Y.; Nakayama, H.; Mizutani, S.; Tsujimoto, M. Human leukocyte-derived arginine aminopeptidase. The third member of the oxytocinase subfamily of aminopeptidases (2003), J. Biol. Chem., 278, 32275-32283.
[Huston 2004] Huston, A.L.; Methe, B.; Deming, J.W. Purification, characterization, and sequencing of an extracellular cold-active aminopeptidase produced by marine psychrophile Colwellia psychrerythraea strain 34H (2004), Appl. Environ. Microbiol., 70, 3321-3328.
[Petrov 2004] Petrov, V.V.; Fagard, R.H.; Lijnen, P.J. Arginine-aminopeptidase in rat cardiac fibroblastic cells participates in angiotensin peptide turnover (2004), Cardiovasc. Res., 61, 724-735.
[Piesse 2004] Piesse, C.; Cadel, S.; Gouzy-Darmon, C.; Jeanny, J.C.; Carriere, V.; Goidin, D.; Jonet, L.; Gourdji, D.; Cohen, P.; Foulon, T. Expression of aminopeptidase B in the developing and adult rat retina (2004), Exp. Eye Res., 79, 639-648.
[Berthonneau 2000] Berthonneau, J.; Rodier, M.H.; El Moudni, B.; Jacquemin, J.L. Toxoplasma gondii: Purification and characterization of an immunogenic metallopeptidase (2000), Exp. Parasitol., 95, 158-162.
[Mercado-Flores 2004] Mercado-Flores, Y.; Noriega-Reyes, Y.; Ramirez-Zavala, B.; Hernandez-Rodriguez, C.; Villa-Tanaca, L. Purification and characterization of aminopeptidase (pumAPE) from Ustilago maydis (2004), FEMS Microbiol. Lett., 234, 247-253.
[Fundoiano-Hershcovitz 2005] Fundoiano-Hershcovitz, Y.; Rabinovitch, L.; Shulami, S.; Reiland, V.; Shoham, G.; Shoham, Y. The ywad gene from Bacillus subtilis encodes a double-zinc aminopeptidase (2005), FEMS Microbiol. Lett., 243, 157-163.
[Foulon 2004] Foulon, T.; Cadel, S.; Piesse, C.; Cohen, P. Aminopeptidase B (2004), Handbook of Proteolytic Enzymes (Barrett, J. ; Rawlings, N. D. ; Woessner, J. F. , eds) Academic Press, 1, 328-332.
[Agirregoitia 2005] Agirregoitia, N.; Laiz-Carrion, R.; Varona, A.; Rio, M.P.; Mancera, J.M.; Irazusta, J. Distribution of peptidase activity in teleost and rat tissues (2005), J. Comp. Physiol. B, 175, 433-444.
[Millership 2002] Millership, J.J.; Chappell, C.; Okhuysen, P.C.; Snowden, K.F. Characterization of aminopeptidase activity from three species of microsporidia: Encephalitozoon cuniculi, Encephalitozoon hellem, and Vittaforma corneae (2002), J. Parasitol., 88, 843-848.
[Ohishi 2005] Ohishi, K.; Yamamoto, T.; Tomofuji, T.; Tamaki, N.; Watanabe, T. Isolation and characterization of aminopeptidase from Capnocytophaga granulosa ATCC 51502 (2005), Oral Microbiol. Immunol., 20, 67-72.
[Gasparello-Clemente 2003] Gasparello-Clemente, E.; Casis, L.; Varona, A.; Gil, J.; Irazusta, J.; Silveira, P.F. Aminopeptidases in visceral organs during alterations in body fluid volume and osmolality (2003), Peptides, 24, 1367-1372.
[Cadel 2004] Cadel, S.; Piesse, C.; Gouzy-Darmon, C.; Cohen, P.; Foulon, T. Arginyl aminopeptidase (2004), Proteases in Biology and Disease (Hooper, N. M. ; Lendeckel, U. ) Springer, 2, 113-126.
[Bellemare 2008] Bellemare, A.; Vernoux, N.; Morisset, D.; Bourbonnais, Y. Human pre-elafin inhibits a Pseudomonas aeruginosa-secreted peptidase and prevents its proliferation in complex media (2008), Antimicrob. Agents Chemother., 52, 483-490.
[Fukasawa 2006] Fukasawa, K.M.; Hirose, J.; Hata, T.; Ono, Y. Aspartic acid 405 contributes to the substrate specificity of aminopeptidase B (2006), Biochemistry, 45, 11425-11431.
[Hirose 2006] Hirose, J.; Ohsaki, T.; Nishimoto, N.; Matuoka, S.; Hiromoto, T.; Yoshida, T.; Minoura, T.; Iwamoto, H.; Fukasawa, K.M. Characterization of the metal-binding site in aminopeptidase B (2006), Biol. Pharm. Bull., 29, 2378-2382.
[Pinyol 2007] Pinyol, M.; Bea, S.; Pla, L.; Ribrag, V.; Bosq, J.; Rosenwald, A.; Campo, E.; Jares, P. Inactivation of RB1 in mantle-cell lymphoma detected by nonsense-mediated mRNA decay pathway inhibition and microarray analysis (2007), Blood, 109, 5422-5429.
[Pham 2007] Pham, V.L.; Cadel, M.S.; Gouzy-Darmon, C.; Hanquez, C.; Beinfeld, M.C.; Nicolas, P.; Etchebest, C.; Foulon, T. Aminopeptidase B, a glucagon-processing enzyme: site directed mutagenesis of the Zn2+-binding motif and molecular modelling (2007), BMC Biochem., 8, 21.
[Knotz 2006] Knotz, S.; Boersma, M.; Saborowski, R. Microassays for a set of enzymes in individual small marine copepods (2006), Comp. Biochem. Physiol. A, 145, 406-411.
[Bolumar 2006] Bolumar, T.; Sanz, Y.; Aristoy, M.; Toldra, F. Protease (PrA and PrB) and prolyl and arginyl aminopeptidase activities from Debaryomyces hansenii as a function of growth phase and nutrient sources (2006), Int. J. Food Microbiol., 107, 20-26.
[Hwang 2007] Hwang, S.R.; ONeill, A.; Bark, S.; Foulon, T.; Hook, V. Secretory vesicle aminopeptidase B related to neuropeptide processing: molecular identification and subcellular localization to enkephalin- and NPY-containing chromaffin granules (2007), J. Neurochem., 100, 1340-1350.
[Banegas 2006] Banegas, I.; Prieto, I.; Vives, F.; Alba, F.; de Gasparo, M.; Segarra, A.B.; Hermoso, F.; Duran, R.; Ramirez, M. Brain aminopeptidases and hypertension (2006), J. Renin Angiotensin Aldosterone Syst., 7, 129-134.
[Qu 2007] Qu, H.Q.; Marchand, L.; Frechette, R.; Bacot, F.; Lu, Y.; Polychronakos, C. No association of type 1 diabetes with a functional polymorphism of the LRAP gene (2007), Mol. Immunol., 44, 2135-2138.
[Hui 2006] Hui, M.; Hui, K.S. A novel aminopeptidase with highest preference for lysine (2006), Neurochem. Res., 31, 95-102.
[Hwang 2008] Hwang, S.R.; Hook, V. Zinc regulation of aminopeptidase B involved in neuropeptide production (2008), FEBS Lett., 582, 2527-2531.
[Bogra 2009a] Bogra, P.; Singh, J.; Singh, H. Immobilization of goat brain aminopeptidase B in calcium alginate beads (2009), Biocatal. Biotransform., 27, 96-101.
[Bogra 2009b] Bogra, P.; Singh, J.; Singh, H. Purification and characterization of aminopeptidase B from goat brain (2009), Process Biochem., 44, 776-780.
[Sakamoto 2014] Sakamoto, Y.; Suzuki, Y.; Iizuka, I.; Tateoka, C.; Roppongi, S.; Okada, H.; Nonaka, T.; Morikawa, Y.; Nakamura, K.; Ogasawara, W.; Tanaka, N. Crystallization and preliminary X-ray crystallographic studies of dipeptidyl aminopeptidase BII from Pseudoxanthomonas mexicana WO24 (2014), Acta Crystallogr. Sect. F, 70, 221-224.
[Ogawa 2014] Ogawa, Y.; Ohnishi, A.; Goto, Y.; Sakuma, Y.; Watanabe, J.; Hattori, A.; Tsujimoto, M. Role of glutamine-169 in the substrate recognition of human aminopeptidase B (2014), Biochim. Biophys. Acta, 1840, 1872-1881.
[Cadel 2015] Cadel, S.; Darmon, C.; Pernier, J.; Herve, G.; Foulon, T. The M1 family of vertebrate aminopeptidases: Role of evolutionarily conserved tyrosines in the enzymatic mechanism of aminopeptidase B (2015), Biochimie, 109, 67-77.
[Ye 2012] Ye, M.; Wysocki, J.; Gonzalez-Pacheco, F.R.; Salem, M.; Evora, K.; Garcia-Halpin, L.; Poglitsch, M.; Schuster, M.; Batlle, D. Murine recombinant angiotensin-converting enzyme 2: effect on angiotensin II-dependent hypertension and distinctive angiotensin-converting enzyme 2 inhibitor characteristics on rodent and human angiotensin-converting enzyme 2 (2012), Hypertension, 60, 730-740.
[Cadel 2019] Cadel, S.; Darmon, C.; Desert, A.; Mahbouli, M.; Piesse, C.; Ghelis, T.; Lafont, R.; Foulon, T. The effects of curcumin, mangiferin, resveratrol and other natural plant products on aminopeptidase B activity (2019), Biochem. Biophys. Res. Commun., 512, 832-837 .
[Ohnishi 2015] Ohnishi, A.; Watanabe, J.; Ogawa, Y.; Goto, Y.; Hattori, A.; Tsujimoto, M. Involvement of phenylalanine 297 in the construction of the substrate pocket of human aminopeptidase B (2015), Biochemistry, 54, 6062-6070 .
[Zhang 2017] Zhang, F.; Wu, D.; Wang, G.; Hou, S.; Ou-Yang, P.; Huang, J.; Xu, X. Synthesis and biological evaluation of novel 1,2,3-benzotriazin-4-one derivatives as leukotriene A4 hydrolase aminopeptidase inhibitors (2017), Chin. Chem. Lett., 28, 1044-1048 .
[Lu 2017] Lu, W.; Yao, X.; Ouyang, P.; Dong, N.; Wu, D.; Jiang, X.; Wu, Z.; Zhang, C.; Xu, Z.; Tang, Y.; Zou, S.; Liu, M.; Li, J.; Zeng, M.; Lin, P.; Cheng, F.; Huang, J. Drug repurposing of histone deacetylase inhibitors that alleviate neutrophilic inflammation in acute lung injury and idiopathic pulmonary fibrosis via inhibiting leukotriene A4 hydrolase and blocking LTB4 biosynthesis (2017), J. Med. Chem., 60, 1817-1828 .